Pathway figure: Mechanism of action and regulatory mechanism of the gene expression of FGF21
Paper: FGF21 as an Endocrine Regulator in Lipid Metabolism: From Molecular Evolution to Physiology and Pathophysiology. Yusuke Murata, et al. J Nutr Metab. 2011;2011:981315. PMC3038562, F2
Candidate Homo sapiens genes, from OCR of the figure and alias matching: PPARA, FGF21, RXRG, RXRB, RXRA, NUCB2

Caption: Mechanism of action and regulatory mechanism of the gene expression of FGF21. (a) Hepatic Fgf21 expression is induced by the activation of PPARα. NEFA binds to and activates PPARα. The ligand-bound PPARα forms a heterodimer with RXRs and induces the expression of Fgf21. The FGF21 inhibits lipolysis in adipocytes. In cultured adipocytes, FGF21 signaling is transduced by activating the βKlotho-FGFR1c complex. However, FGF21 signaling can be transduced in βKlotho knockout mice, indicating the existence of a βKlotho-independent FGF21 signaling pathway. The regulatory process forms a negative feedback loop in the control of lipolysis by FGF21. (b) Feeding with a ketogenic diet (KD) mimics the metabolic conditions of chronic starvation. KD induces hepatic Fgf21 expression and torpor. FGF21 attenuates torpor induced by KD.
